# PIK3R3
Organism: Homo sapiens

Complexes listed under this subunit:
Phosphatidylinositol 3-kinase complex class IA, p110delta/p55gamma: PIK3CD, PIK3R3 [ComplexPortal, KEGG-MEDICUS; PMID 24587488, 14755292, 20379207]
Phosphatidylinositol 3-kinase complex class IA, p110beta/p55gamma: PIK3CB, PIK3R3 [ComplexPortal, KEGG-MEDICUS; PMID 24587488, 26140278, 14755292, 20379207]
Phosphatidylinositol 3-kinase complex class IA, p110alpha/p55gamma: PIK3CA, PIK3R3 [ComplexPortal, KEGG-MEDICUS; PMID 24587488, 14755292, 20379207, 22402981]